Increase, hypermethylation of the promotor region of gonadotropin releasing hormone receptor leads to Decrease, expression of gonadotropin releasing hormone receptor
Key event relationship 1994, AOP-Wiki
Upstream event: Increase, hypermethylation of the promotor region of gonadotropin releasing hormone receptor
Downstream event: Decrease, expression of gonadotropin releasing hormone receptor

Part of:
- Embryonic Activation of the AHR leading to Reproductive failure, via epigenetic down-regulation of GnRHR (AOP 310)